Operon: Cytidyl Pyrophosphate Biosynthesis of Isoprenoids (SMP0001004, PW000988)

Organism: Escherichia coli
Category: Metabolite Pathway / Signaling

Description:
The ispDF operon in E. coli contains two genes that encode proteins that are used to form building blocks for isoprenoid compounds. There is currently no information on the regulation of this operon. The first gene in the operon, ispD, also known as ygbP, encodes the protein 2-C-methyl-D-erythritol 4-phosphate (MEP) cytidylyltransferase. This protein catalyzes the reaction of MEP, a hydrogen ion and cytidine triphosphate, which form a pyrophosphate molecule and 4-CDP-2-C-methyl-D-erythritol. The second gene, ispF, also known as ygbB or mecS, encodes for the protein 2-C-D-erythritol 2,4-cyclodiphosphate synthase. This protein is involved in the formation of isopentenyl diphosphate (IPP) and dimethylallyl diphosphate (DMAPP), which are building blocks in the biosynthesis of isoprenoids, also known as terpenoids.

Proteins:
2-C-methyl-D-erythritol 4-phosphate cytidylyltransferase (ispD, Q46893); 2-C-methyl-D-erythritol 2,4-cyclodiphosphate synthase (ispF, P62617)

Steps:
1. 2-C-methyl-D-erythritol 2,4-cyclodiphosphate synthase => terminator; in Cytosol
2. 2-C-methyl-D-erythritol 2,4-cyclodiphosphate synthase => 2C-methyl-D-erythritol 2,4-cyclodiphosphate synthase (ispF); in Cytosol
3. Promoter => 2-C-methyl-D-erythritol 4-phosphate cytidylyltransferase; in Cytosol
4. 2-C-methyl-D-erythritol 4-phosphate cytidylyltransferase => 2-C-methyl-D-erythritol 4-phosphate cytidylyltransferas (ispD); in Cytosol

References:
PMID 10518523, PMID 30025762, PMID 11786530, PMID 7928962, PMID 10694574, PMID 12595740, PMID 9278503